Pathway figure: Glycolysis and biosynthetic pathways emanating from glycolysis
Paper: The Metabolic Landscape of Lung Cancer: New Insights in a Disturbed Glucose Metabolism. Karolien Vanhove, et al. Front Oncol. 2019;9:1215. PMC6873590, Figure 1
Automatic matches of the figure's words to Homo sapiens gene names (unchecked): G6PD, HLA-DRB1, PGD, MTHFR, GAPDH, AN, MTHFD1, PSPH, SHMT1, SHMT2, GLDC, TH, MTHFD2, MTHFD2L

Caption: Glycolysis and biosynthetic pathways emanating from glycolysis. ALDO, aldolase; dTMP, deoxythymidine monophosphate; ENO, enolase; GAPDH, glyceraldehyde-3-phosphate dehydrogenase; GL, gluconolactonase; Glu, glutamine; GLUT, glucose transporter; G6PD, glucose-6-phosphate 1-dehydrogenase; GLDC, glycine cleavage system P protein; HK, hexokinase; LDH, lactate dehydrogenase; MCT4, monocarboxylate transporter 4; MS, methionine synthase; MTHFD, methylenetetrahydrofolate dehydrogenase; MTHFR, methylenetetrahydrofolate reductase; , ammonia; N5-CH3-THF, methyl-tetrahydrofolate; N5N10-CH2-THF, methylene-tetrahydrofolate; N5N10-CH=THF, methenyl-tetrahydrofolate; N10-formyl-THF, formyl-tetrahydrofolate; PFK1, phosphofructokinase 1; PGM, phosphoglycerate mutase; PGD, 6-phosphogluconate dehydrogenase; PGI, phosphoglucoisomerase; PGK, phosphoglycerate kinase; PHGDH, phosphoglycerate dehydrogenase; PKM2, pyruvate kinase M2; PPP, pentose phosphate pathway; PSAT1, phosphoserine aminotransferase 1; PSPH, phosphoserine phosphatase; SAH, S-adenosylhomocysteine; SAM, S-adenosylmethionine; SHMT, serine hydroxyl-methyltransferase; TALDO, transaldolase; THF, tetrahydrofolate; TKL, transketolase; TPI, triose phosphate isomerase; TS, thymidylate synthetase. Glycolysis (purple), One-carbon metabolism (blue), PPP (red), Serine biosynthesis (green), Other pathways (black).
